Enzyme class EC 2.-.-.-: Transferases

Members:

- EC 2.1.-.-: Transferring one-carbon groups
- EC 2.2.-.-: Transferring aldehyde or ketonic groups
- EC 2.3.-.-: Acyltransferases
- EC 2.4.-.-: Glycosyltransferases
- EC 2.5.-.-: Transferring alkyl or aryl groups, other than methyl groups
- EC 2.6.-.-: Transferring nitrogenous groups
- EC 2.7.-.-: Transferring phosphorus-containing groups
- EC 2.8.-.-: Transferring sulfur-containing groups
- EC 2.9.-.-: Transferring selenium-containing groups
- EC 2.10.-.-: Transferring molybdenum- or tungsten-containing groups
